Calvin cycle in Chondrus crispus (Carrageen Irish moss) (Polymorpha crispa)

Class: Carbohydrate biosynthesis

Member: Glyceraldehyde-3-phosphate dehydrogenase, chloroplastic, gene GAPA, UniProt P34919, EC 1.2.1.13
  D-glyceraldehyde 3-phosphate + phosphate + NADP(+) = (2R)-3-phospho-glyceroyl phosphate + NADPH + H(+) [RHEA:10296]
  Location: Plastid, chloroplast
